methylglyoxal + acetoacetate + H(+) = 3-hydroxyhexane-2,5-dione + CO2
Rhea reaction RHEA:54524

Left side:
- methylglyoxal: CHEBI:17158; formula C3H4O2, charge 0; SMILES CC(=O)C=O
- acetoacetate: CHEBI:13705; formula C4H5O3, charge -1; SMILES CC(=O)CC(=O)[O-]
- H(+) [hydron]: CHEBI:15378; formula H, charge 1; SMILES [H+]
Right side:
- 3-hydroxyhexane-2,5-dione: CHEBI:138251; formula C6H10O3, charge 0; SMILES CC(=O)CC(O)C(C)=O
- CO2 [carbon dioxide]: CHEBI:16526; formula CO2, charge 0; SMILES O=C=O
Reaction SMILES (left to right): [H]C(=O)C(C)=O.CC(=O)CC(=O)[O-].[H+]>>CC(=O)CC(O)C(C)=O.O=C=O
Status: approved, chemically balanced.
Comment: Spontaneous reaction. Direct non-enzymatic aldol reaction between methylglyoxal and the ketone body acetoacetate, leading to 3-hydroxyhexane-2,5-dione.

Literature: PMID:28820963
